References for The Bacterial Competence-related DNA Transformation Transporter (DNA-T) Family (TC 3.A.11)
============================================================

Averhoff, B. (2009). Shuffling genes around in hot environments: the unique DNA transporter of Thermus thermophilus. FEMS Microbiol. Rev. 33: 611-626.
Bergé, M., M. Moscoso, M. Prudhomme, B. Martin, and J.P. Claverys. (2002). Uptake of transforming DNA in Gram-positive bacteria: a view from Streptococcus pneumoniae. Mol. Microbiol. 45: 411-421.
Brondijk, T.H., D. Fiegen, D.J. Richardson, and J.A. Cole. (2002). Roles of NapF, NapG and NapH, subunits of the Escherichia coli periplasmic nitrate reductase, in ubiquinol oxidation. Mol. Microbiol. 44: 245-255.
Burkhardt, J., J. Vonck, and B. Averhoff. (2011). Structure and function of PilQ, a secretin of the DNA transporter from the thermophilic bacterium Thermus thermophilus HB27. J. Biol. Chem. 286: 9977-9984.
Chen, I., P.J. Christie, and D. Dubnau. (2005). The ins and outs of DNA transfer in bacteria. Science. 310: 1456-1460.
Chen, I., Provvedi, R., and Dubnau, D. (2006). A macromolecular complex formed by a pilin-like protein in competent Bacillus subtilis. J. Biol. Chem. 281: 21720-21727.
Claverys, J.P., M. Prudhomme, and B. Martin. (2006). Induction of competence regulons as a general response to stress in gram-positive bacteria. Annu. Rev. Microbiol. 60: 451-475.
Cvitkovitch, D.G. (2001). Genetic competence and transformation in oral streptococci. Crit Rev Oral Biol Med 12: 217-243.
Draskovic, I. and D. Dubnau. (2005). Biogenesis of a putative channel protein, ComEC, required for DNA uptake: membrane topology, oligomerization and formation of disulphide bonds. Mol. Microbiol. 55: 881-896.
Dubnau, and R. Losick. (2005). Bistability in bacteria. Mol. Microbiol. 61: 564-572.
Dubnau, D. (1997). Binding and transport of transforming DNA by Bacillus subtilis: the role of type-IV pilin-like proteins–a review. Gene 192: 191-198.
Dubnau, D. (1999). DNA uptake in bacteria. Annu. Rev. Microbiol. 53: 217-244.
Dubnau, D. and R. Provvedi. (2000). Internalizing DNA. Res. Microbiol. 151: 475-480.
Hahn, J., B. Maier, B.J. Haijema, M. Sheetz, and D. Dubnau. (2005). Transformation proteins and DNA uptake localize to the cell poles in Bacillus subtilis. Cell 122: 59-71.
Hahn, J., G. Inamine, Y. Kozlov, and D. Dubnau. (1993). Characterization of comE, a late competence operon of Bacillus subtilis required for the binding and uptake of transforming DNA. Mol. Microbiol. 10: 99-111.
Hofreuter, D., S. Odenbreit, G. Henke, and R. Haas. (1998). Natural competence for DNA transformation in Helicobacter pylori: identification and genetic characterization of the comB locus. Mol. Microbiol. 28: 1027-1038.
Karuppiah, V., R.F. Collins, A. Thistlethwaite, Y. Gao, and J.P. Derrick. (2013). Structure and assembly of an inner membrane platform for initiation of type IV pilus biogenesis. Proc. Natl. Acad. Sci. USA 110: E4638-4647.
Kaufenstein, M., M. van der Laan, and P.L. Graumann. (2011). The three-layered DNA uptake machinery at the cell pole in competent Bacillus subtilis cells is a stable complex. J. Bacteriol. 193: 1633-1642.
Kidane, D. and P.L. Graumann. (2005). Intracellular protein and DNA dynamics in competent Bacillus subtilis cells. Cell 122: 73-84.
Kramer N., J. Hahn, D. Dubnau. (2007). Multiple interactions among the competence proteins of Bacillus subtilis. Mol. Microbiol. 65: 454-464.
Maamar H., A. Raj, D. Dubnau. (2007). Noise in gene expression determines cell fate in Bacillus subtilis. Science. 317: 526-529.
Palmen, R. and K.J. Hellingwerf. (1997). Uptake and processing of DNA by Acinetobacter calcoaceticus–a review. Gene 192: 179-190.
Provvedi, R. and D. Dubnau. (1999). ComEA is a DNA receptor for transformation of competent Bacillus subtilis. Mol. Microbiol. 31: 271-280.
Rabinovich, L., N. Sigal, I. Borovok, R. Nir-Paz, and A.A. Herskovits. (2012). Prophage Excision Activates Listeria Competence Genes that Promote Phagosomal Escape and Virulence. Cell 150: 792-802.
Redfield, R.J. (1993) Genes for breakfast: the have-your-cake-and-eat-it-too of bacterial transformation. J. Heredity 84: 400-404.
Solomon, J.M. and A.D. Grossman. (1996). Who’s competent and when: regulation of natural genetic competence in bacteria. Trend. Genet. 12: 150-155.
Stingl, K., S. Müller, G. Scheidgen-Kleyboldt, M. Clausen, and B. Maier. (2010). Composite system mediates two-step DNA uptake into Helicobacter pylori. Proc. Natl. Acad. Sci. USA 107: 1184-1189.